Organism: Escherichia coli K-12 MG1655
Source: sRNATarBase 3

Repressed targets (12):
- fepA, ferric enterobactin outer membrane transporter: mRNA target
- cirA, Fe-catecholate outer membrane transporter CirA: mRNA target, target positions -35..-10; sRNA positions 2..24
- ompR, DNA-binding transcriptional dual regulator OmpR: mRNA target, target positions -29..-11; sRNA positions 1..19
- ompT, omptin family outer membrane protease OmpT: mRNA target, target positions -12..20; sRNA positions 1..33
- fecA, ferric citrate outer membrane transporter: mRNA target
- btuB, cobalamin outer membrane transporter: mRNA target
- glmM, phosphoglucosamine mutase: mRNA target
- folP, dihydropteroate synthase: mRNA target
- gntP, fructuronate transporter: mRNA target
- fecD, ferric citrate ABC transporter membrane subunit FecD: mRNA target
- csgD, DNA-binding transcriptional dual regulator CsgD: mRNA target, target positions -79..-61; sRNA positions 2..20
- flhD, DNA-binding transcriptional dual regulator FlhD: mRNA target, target positions -54..-9; sRNA positions 1..50

Small RNA: omrA
Regulator gene: ncRNA
